Modeling the metabolic modifiers of T-cell function in Tconv and Treg, showing differential impacts of glycolysis and oxidative phosphorylation on each and the role of the mTOR pathway in mediating this
Molecular Insights Into Regulatory T-Cell Adaptation to Self, Environment, and Host Tissues: Plasticity or Loss of Function in Autoimmune Disease. Cheryl Y. Brown, et al. Front Immunol. 2020;11:1269. PMC7533603, F4

Text mining of the figure suggests these Homo sapiens genes: CD28, RPTOR, FOXP3
